6-methylsulfinylhexyl glucosinolate (cpd26625) in ModelSEED biochemistry

formula C14H26NO10S3, charge -1, mass 465.0; SMILES CS(=O)CCCCCC/C(=N/OS(=O)(=O)[O-])S[C@@H]1O[C@H](CO)[C@@H](O)[C@H](O)[C@H]1O; InChIKey OOGAQHVYHLPICD-YFJRXZMFSA-M

Synonyms: 1-thio-1-[7-(methylsulfinyl)-N-(sulfooxy)heptanimidate]-beta-D-glucopyranose; 6-(methylsulfinyl)hexyl-glucosinolate; 6-methylsulfinylhexyl-glucosinolate; beta-D-Glucopyranose, 1-thio-, 1-[7-(methylsulfinyl)-N-(sulfooxy)heptanimidate]; glucoalissin; glucohesperin

MetaCyc CPDQT-288

Formed in:
- Glucolesquerellin <=> 6-methylsulfinylhexyl glucosinolate (rxn27062)
- NADPH + O2 + H+ + Glucolesquerellin => H2O + NADP + 6-methylsulfinylhexyl glucosinolate (rxn41495, EC 1.14.13.237)